Reaction: L-ornithinium(1+) (CHEBI:46911) + hydron (CHEBI:15378) => 1,4-butanediammonium (CHEBI:326268) + carbon dioxide (CHEBI:16526)

Catalytic residues:
- His197 (His197 in PDB 7odc chain A, CATH 3.20.20.10): 
- Lys69 (Lys69 in PDB 7odc chain A, CATH 3.20.20.10): 
- Glu274 (Glu274 in PDB 7odc chain A, CATH 3.20.20.10): 

Mechanism proposal 1 (rating 3 of 3): In this PLP-dependent reaction, lysine is displaced from the PLP cofactor by the substrate. The intermediate then undergoes double bond rearrangement and decarboxylation followed by a second transaldimination reaction in which the lysine displaces the product.
References: (PMID:10378276); (PMID:8504104); (PMID:23872168)

The enzyme is ornithine decarboxylase (EC 4.1.1.17), M-CSA entry 937. Reference protein: Odc1 (P00860) of Mus musculus (Mouse).
Ornithine decarboxylase is a PLP-dependent enzyme that catalyses the first and rate-limiting step of polyamine biosynthesis that converts ornithine into putrescine, which is the precursor for the polyamines, spermidine and spermine. Polyamines are essential for cell proliferation and are implicated in cellular processes, ranging from DNA replication to apoptosis.
